A biochemical reaction

Equation:
S-Adenosyl-L-methionine + Fluoride <=> 5'-Deoxy-5'-fluoroadenosine + L-Methionine

Compounds:
  S-Adenosyl-L-methionine (C00019, C15H22N6O5S)
  L-Methionine (C00073, C5H11NO2S)
  Fluoride (C00742, F)
  5'-Deoxy-5'-fluoroadenosine (C19766, C10H12FN5O3)

Substrate-product pairs:
  S-Adenosyl-L-methionine / L-Methionine (RC00021)

Name of this reaction: S-adenosyl-L-methionine:fluoride adenosyltransferase
KEGG reaction R09637

Enzymes:
  adenosyl-fluoride synthase (EC 2.5.1.63)

Cross-references:
  RHEA: 16664
